A microbial biotransformation rule
Aerobic Likelihood: Likely
EAWAG-BBD Reaction(s):
- Acetoacetyl-CoA (CC(=O)CC(=O)SCCNC(=O)CCNC(=O)[C@H](O)C(C)(C)COP(O)(=O)OP(O)(=O)OC[C@H]1O[C@H]([C@H](O)[C@@H]1OP(O)(O)=O)n1cnc2c(N)ncnc12) + Coenzyme A (CC(C)(COP(O)(=O)OP(O)(=O)OC[C@H]1O[C@H]([C@H](O)[C@@H]1OP(O)(O)=O)n1cnc2c(N)ncnc12)[C@@H](O)C(=O)NCCC(=O)NCCS) => Acetyl-CoA (CC(=O)SCCNC(=O)CCNC(=O)C(O)C(C)(C)COP(O)(=O)OP(O)(=O)OCC1OC(C(O)C1OP(O)(O)=O)n1cnc2c(N)ncnc12) + Acetyl-CoA; catalysed by acetoacetyl-CoA thiolase (EC 2.3.1.9); reference: Hiser L, Basson ME, Rine J. J Biol Chem (1994) 269(50): 31383-9.
- Benzoyl acetyl-CoA (CC(C)(COP(O)(=O)OP(O)(=O)OCC1OC(C(O)C1OP(O)(O)=O)n1cnc2c(N)ncnc12)C(O)C(=O)NCCC(=O)NCCSC(=O)CC(=O)c1ccccc1) + CoA => Acetyl-CoA (CC(=O)SCCNC(=O)CCNC(=O)C(O)C(C)(C)COP(O)(=O)OP(O)(=O)OCC1OC(C(O)C1OP(O)(O)=O)n1cnc2c(N)ncnc12) + Benzoyl-CoA (CC(C)(COP(O)(=O)OP(O)(=O)OCC1OC(C(O)C1OP(O)(O)=O)n1cnc2c(N)ncnc12)C(O)C(=O)NCCC(=O)NCCSC(=O)c1ccccc1); catalysed by benzoyl acetate-CoA thiolase (EC 2.3.1.-); reference: Ball HA, Johnson HA, Reinhard M, Spormann AM. J Bacteriol (1996) 178(19): 5755-61.
- 2,6-Dimethyl-5-methylene-3-oxo-heptanoyl-CoA (CC(C)C(=C)CC(=O)C(C)C(=O)SCCNC(=O)CCNC(=O)C(O)C(C)(C)COP(O)(=O)OP(O)(=O)OCC1OC(C(O)C1OP(O)(O)=O)n1cnc2c(N)ncnc12) + CoASH => Propanoyl-CoA (CCC(=O)SCCNC(=O)CCNC(=O)C(O)C(C)(C)COP(O)(=O)OP(O)(=O)OCC1OC(C(O)C1OP(O)(O)=O)n1cnc2c(N)ncnc12) + 3-Isopropylbut-3-enoyl-CoA (CC(C)C(=C)CC(=O)SCCNC(=O)CCNC(=O)C(O)C(C)(C)COP(O)(=O)OP(O)(=O)OCC1OC(C(O)C1OP(O)(O)=O)n1cnc2c(N)ncnc12); catalysed by 2,6-dimethyl-5-methylene-3-oxo-heptanoyl-CoA C-acetyltransferase (EC 2.3.1.-); reference: Griffiths ET, Bociek SM, Harries PC, Jeffcoat R, Sissons DJ, Trudgill PW. J Bacteriol (1987) 169(11): 4972-9.
- (Hydroxymethylphenyl)succinyl-CoA (CC(C)(COP(O)(=O)OP(O)(=O)OCC1OC(C(O)C1OP(O)(O)=O)n1cnc2c(N)ncnc12)C(O)C(=O)NCCC(=O)NCCSC(=O)C(CC([O-])=O)C(O)c1ccccc1) => Succinyl-CoA (CC(C)(COP(O)(=O)OP(O)(=O)OCC1OC(C(O)C1OP(O)(O)=O)n1cnc2c(N)ncnc12)C(O)C(=O)NCCC(=O)NCCSC(=O)CCC([O-])=O) + Benzoyl-CoA (CC(C)(COP(O)(=O)OP(O)(=O)OCC1OC(C(O)C1OP(O)(O)=O)n1cnc2c(N)ncnc12)C(O)C(=O)NCCC(=O)NCCSC(=O)c1ccccc1); catalysed by no enzyme named; rule bt0002: secondary Alcohol to Ketone; reference: Beller HR, Spormann AM. J Bacteriol (1997) 179(3): 670-6.
- 3-Ketopimelyl-CoA (CC(C)(COP(O)(=O)OP(O)(=O)OC[C@H]1O[C@H]([C@H](O)[C@@H]1OP(O)(O)=O)n1cnc2c(N)ncnc12)[C@@H](O)C(=O)NCCC(=O)NCCSC(=O)CC(=O)CCCC([O-])=O) + CoA => Glutaryl-CoA (CC(C)(COP(O)(=O)OP(O)(=O)OC[C@H]1O[C@H]([C@H](O)[C@@H]1OP(O)(O)=O)n1cnc2c(N)ncnc12)[C@@H](O)C(=O)NCCC(=O)NCCSC(=O)CCCC([O-])=O) + Acetyl-CoA (CC(=O)SCCNC(=O)CCNC(=O)C(O)C(C)(C)COP(O)(=O)OP(O)(=O)OCC1OC(C(O)C1OP(O)(O)=O)n1cnc2c(N)ncnc12); catalysed by 3-ketopimelyl-CoA thiolase (EC 2.3.1.-); reference: Harwood CS, Gibson J. J Bacteriol (1997) 179(2): 301-9.
- 4-Methyl-3-oxooctanoyl-CoA (CCCCC(C)C(=O)CC(=O)SCCNC(=O)CCNC(=O)[C@H](O)C(C)(C)COP(O)(=O)OP(O)(=O)OC[C@H]1O[C@H]([C@H](O)[C@@H]1OP(O)(O)=O)n1cnc2c(N)ncnc12) + CoASH => Acetyl-CoA (CC(=O)SCCNC(=O)CCNC(=O)C(O)C(C)(C)COP(O)(=O)OP(O)(=O)OCC1OC(C(O)C1OP(O)(O)=O)n1cnc2c(N)ncnc12) + 2-Methylhexanoyl-CoA (CCCCC(C)C(=O)SCCNC(=O)CCNC(=O)[C@H](O)C(C)(C)COP(O)(=O)OP(O)(=O)OC[C@H]1O[C@H]([C@H](O)[C@@H]1OP(O)(O)=O)n1cnc2c(N)ncnc12); catalysed by 2-methylhexanoyl-CoA C-acetyltransferase (EC 2.3.1.-); reference: Wilkes H, Rabus R, Fischer T, Armstroff A, Behrends A, Widdel F. Arch Microbiol (2002) 177(3): 235-43.
- Naphthyl-2-oxomethyl-succinyl-CoA (CC(C)(COP(O)(=O)OP(O)(=O)OCC1OC(C(O)C1OP(O)(O)=O)n1cnc2c(N)ncnc12)C(O)C(=O)NCCC(=O)NCCSC(=O)C(CC([O-])=O)C(=O)c1ccc2ccccc2c1) + CoASH => Succinyl-CoA (CC(C)(COP(O)(=O)OP(O)(=O)OCC1OC(C(O)C1OP(O)(O)=O)n1cnc2c(N)ncnc12)C(O)C(=O)NCCC(=O)NCCSC(=O)CCC([O-])=O) + 2-Naphthoyl-CoA (CC(C)(COP(O)(=O)OP(O)(=O)OCC1OC(C(O)C1OP(O)(O)=O)n1cnc2c(N)ncnc12)C(O)C(=O)NCCC(=O)NCCSC(=O)c1ccc2ccccc2c1); catalysed by naphthyl-2-oxomethyl-succinyl-CoA succinyl transferase (EC 2.3.1.-); reference: Safinowski M, Meckenstock RU. FEMS Microbiol Lett (2004) 240(1): 99-104.
- 3-Oxo-5,6-dehydrosuberyl-CoA (CC(C)(COP([O-])(=O)OP([O-])(=O)OCC1OC(C(O)C1OP([O-])([O-])=O)n1cnc2c(N)ncnc12)C(O)C(=O)NCCC(=O)NCCSC(=O)CC(=O)CC=CCC([O-])=O) + CoASH => Acetyl-CoA (CC(=O)SCCNC(=O)CCNC(=O)C(O)C(C)(C)COP(O)(=O)OP(O)(=O)OCC1OC(C(O)C1OP(O)(O)=O)n1cnc2c(N)ncnc12) + 5-Carboxy-2-pentenoyl-CoA (CC(C)(COP(O)(=O)OP(O)(=O)OCC1OC(C(O)C1OP(O)(O)=O)n1cnc2c(N)ncnc12)C(O)C(=O)NCCC(=O)NCCSC(=O)\C=C\CCC([O-])=O); catalysed by acetyl-CoA C-acyltransferase (EC 2.3.1.16); reference: Teufel R, Mascaraque V, Ismail W, Voss M, Perera J, Eisenreich W, Haehnel W, Fuchs G. Proc Natl Acad Sci U S A (2010) 107(32): 14390-5.
Comments:
This rule is part of the beta oxidation super rule.

Rule bt0161: 3-Ketoacetyl-CoA derivative -> CoA thioester + Acetyl-CoA.